protein S
KEGG ortholog K03908
Symbol: PROS1

Pathways:
Efferocytosis (map04148)
Complement and coagulation cascades (map04610)

Diseases:
Inherited thrombophilia (H00223)
Deep vein thrombosis (H01723)

Genes in model organisms:
Homo sapiens (human): PROS1
Mus musculus (house mouse): Pros1
Rattus norvegicus (rat): Pros1
Danio rerio (zebrafish): pros1

References:
Stavenuiter F et al. Platelet protein S directly inhibits procoagulant activity on platelets and microparticles. Thromb Haemost 109:229-37 (2013) doi:10.1160/TH12-08-0622
